Reaction: 5'-deoxyadenosine (MNXM1103313) + alpha-D-ribose 1,2-cyclic phosphate 5-phosphate (MNXM13282) + L-methionine (MNXM738804) + methane (MNXM739586) + Acceptor (MNXM8975) = alpha-D-ribose 1-methylphosphonate 5-phosphate (MNXM13283) + S-adenosyl-L-methionine (MNXM1363767) + a reduced two electron carrier (MNXM36)
Not balanced or not checked.
Compounds:
- 5'-deoxyadenosine (MNXM1103313; chebi:17319), C10H13N5O3, charge 0, SMILES C[C@H]1O[C@@H](N2C=NC3=C2N=CN=C3N)[C@H](O)[C@@H]1O
- alpha-D-ribose 1,2-cyclic phosphate 5-phosphate (MNXM13282; chebi:68687), C5H7O10P2, charge -3, SMILES O=P([O-])([O-])OC[C@H]1O[C@@H]2OP(=O)([O-])O[C@@H]2[C@@H]1O
- L-methionine (MNXM738804; chebi:57844), C5H11NO2S, charge 0, SMILES CSCC[C@H]([NH3+])C(=O)[O-]
- methane (MNXM739586; chebi:16183), CH4, charge 0, SMILES [H]C([H])([H])[H]
- Acceptor (MNXM8975; keggC:C00028)
- alpha-D-ribose 1-methylphosphonate 5-phosphate (MNXM13283; chebi:68686), C6H11O10P2, charge -3, SMILES CP(=O)([O-])O[C@H]1O[C@H](COP(=O)([O-])[O-])[C@@H](O)[C@H]1O
- S-adenosyl-L-methionine (MNXM1363767; chebi:59789), C15H23N6O5S, charge 1, SMILES C[S+](CC[C@H]([NH3+])C(=O)[O-])C[C@H]1O[C@@H](N2C=NC3=C2N=CN=C3N)[C@H](O)[C@@H]1O
- a reduced two electron carrier (MNXM36; metacycM:Donor-H2), H4*, charge 0, SMILES [H][*]([H])([H])[H]

The same reaction in each source database:
- MetaCyc: S-adenosyl-L-methionine + alpha-D-ribose-1-methylphosphonate 5-phosphate + a reduced two electron carrier => 5-phospho-alpha-D-ribose 1,2-cyclic phosphate + methane + 5'-deoxyadenosine + L-methionine + H+ + an oxidized electron carrier
- ModelSEED: S-Adenosyl-L-methionine + PRPn + Donor-H2 = L-Methionine + H+ + Methane + 5'-Deoxyadenosine + Acceptor + 5-phospho-alpha-D-ribosyl 1,2-cyclic phosphate

Names: alpha-D-ribose 1-methylphosphonate 5-phosphate C-P-lyase
EC numbers: 4.7.1.1 (alpha-D-ribose 1-methylphosphonate 5-phosphate C-P-lyase)
Source identifiers: MetaCyc RXN0-6734, ModelSEED rxn43120
MetaNetX MNXR123335
